GUCY1B2 (Homo sapiens): relations recorded in Comparative Toxicogenomics Database

GUCY1B2 is affected by 17beta-estradiol [PMID 31614463]; benzo[a]pyrene [PMID 27901495]; butanal [PMID 26079696]; sodium arsenite [PMID 17879257, 37682722]; valproic acid [PMID 29154799].